Mdga2, Epha4 mouse PMID:29518482
GO-CAM causal activity model. Organism: Mus musculus.

Activities:
1. activity of Epha4 [mutant phenotype: PMID 29518482]
   is causally upstream of or within innervation [mutant phenotype: PMID 29518482]
2. activity of Epha4 [mutant phenotype: PMID 29518482]
   is causally upstream of or within negative regulation of neuron apoptotic process [mutant phenotype: PMID 29518482]
3. activity of Mdga2 [mutant phenotype: PMID 29518482]
   is causally upstream of or within neuromuscular process [mutant phenotype: PMID 29518482]
4. activity of Mdga2 [mutant phenotype: PMID 29518482]
   is causally upstream of or within motor behavior [mutant phenotype: PMID 29518482]
5. activity of Mdga2 [mutant phenotype: PMID 29518482]
   is causally upstream of or within negative regulation of neuron apoptotic process [mutant phenotype: PMID 29518482]

Gene products: Epha4, Mdga2